3,3'-diiodothyronine-4-sulfate
Homo sapiens, Comparative Toxicogenomics Database, MeSH C045738

Effects on cell and tissue processes:
- [[2,2',4,4',5-brominated diphenyl ether results in increased negative regulation of transferase activity] which results in decreased sulfation] which results in decreased chemical synthesis of 3,3'-diiodothyronine-4-sulfate, in Chorion, Cell Line, Tumor (PMID 29331935)
- [[2,2',4,4'-tetrabromodiphenyl ether metabolite results in increased negative regulation of transferase activity] which results in decreased sulfation] which results in decreased chemical synthesis of 3,3'-diiodothyronine-4-sulfate, in Chorion, Cell Line, Tumor (PMID 29331935)
- [[2,4,6-tribromophenol results in increased negative regulation of transferase activity] which results in decreased sulfation] which results in decreased chemical synthesis of 3,3'-diiodothyronine-4-sulfate, in Chorion, Cell Line, Tumor (PMID 29331935)
- [[6-OH-BDE-47 results in increased negative regulation of transferase activity] which results in decreased sulfation] which results in decreased chemical synthesis of 3,3'-diiodothyronine-4-sulfate, in Chorion, Cell Line, Tumor (PMID 29331935)
